CHKA (Homo sapiens): relations recorded in Recon X
The pairs below are inferred automatically from reactions and complexes. Any citations are for those, not for the pair itself.

CHKA catalyses a step that follows the step catalysed by CHAT [PMID 10861222]; PLD2 [PMID 8530346, 9140189, 9395408, 9582313, 9761774, 9973503 and 5 more]; PTDSS1 [PMID 9642289, 17007874, 19014349, 19915674]; PTDSS2 [PMID 9642289, 11044454, 19014349, 19915674]; SLC22A2 [PMID 12883891]; SLC22A5 [PMID 12883891]; SLC5A7 [PMID 11027560, 11068039, 12675135, 17007874, 19915674].
CHKA catalyses a step that precedes the step catalysed by ALDH1A3 [PMID 5498429]; ALDH3A1 [PMID 5498429]; ALDH3B1 [PMID 5498429]; ALDH3B2 [PMID 5498429]; CYP27A1 [PMID 2403362]; PCYT1A [PMID 7918629, 9593753, 17007874, 19915674]; PCYT1B [PMID 9593753, 17007874, 19915674]; PCYT2 [PMID 9083101, 11044454, 18583706, 19915674].
CHKA controls consumption of choline [PMID 17007874, 19915674]; ethanolaminium(1+).
CHKA controls production of O-phosphonatoethanaminium(1-); choline phosphate(1-) [PMID 17007874].